Spock2 (MGI:MGI:1891351)
Organism: Mus musculus
Type: Gene Ontology causal activity model

Annotated activities:
- Spock2 has extracellular matrix binding [PMID 18757743]
- Spock2 has glycosaminoglycan binding [PMID 18757743]
- Spock2 acts causally upstream of or within extracellular matrix organization [PMID 18757743]
- Spock2 acts causally upstream of or within cellular response to leukemia inhibitory factor [PMID 20439489]
- Spock2 acts causally upstream of or within positive regulation of cell-substrate adhesion [PMID 18757743]